Possible Homo sapiens genes, matched automatically to the figure's text: PIEZO1, CA1, EDN1, TRPV4, MRTFA, SRF, DUSP1, IL18, IL6, TNF, CCL2

Caption: Pattern recognition receptor (PRR) stimulation accompanied by mechanical force causes PIEZO1 co-localization with some Toll-like receptors (TLRs). Force-triggered opening of transient receptor potential vanilloid type 4 (TRPV4) and PIEZO1 leads to Ca2+ influx. Elevated cytosolic Ca2+ levels induce actin polymerization and activate Rho GTPase, boosting phagocytosis. Concurrently, F-actin formation depletes G-actin availability, and without G-actin to bind to, myocardin-related transcription factor A (MRTFA) is shuttled into the nucleus where it forms a complex with serum response factor (SRF). MRTFA–SRF enables transcription of immune effector genes, such as those encoding interleukin-6 (IL-6) and CXC-chemokine ligand 9 (CXCL9), generally skewing the cell towards an enhanced inflammatory phenotype. Ca2+ also enforces TLR signalling by promoting the expression and activation of endothelin 1 (EDN1) and NF-κB. EDN1 stabilizes hypoxia-inducible factor 1α (HIF1α), promoting TLR-induced HIF1α accumulation. Active NF-κB and HIF1α translocate to the nucleus and drive metabolic and inflammatory gene expression. Additionally, TRPV4-dependent Ca2+ influx prompts dual-specificity phosphatase 1 (DUSP1) to activate p38 and inhibit JNK activity, further enhancing phagocytosis. The mechanosensitive molecules yes-associated protein (YAP) and transcriptional co-activator with PDZ-binding motif (TAZ) also translocate to the nucleus upon activation, bind TEA domains (TEADs) and induce transcription of genes that boost glycolysis, the pentose phosphate pathway and the tricarboxylic acid (TCA) cycle. This immunometabolic regulation through multiple mechanosensitive inputs mediates robust cell proliferation and increases the production of inflammatory cytokines, such as IL-1α, IL-1β, IL-6 and CC-chemokine ligand 2 (CCL2). PIEZO1 also activates histone deacetylases (HDACs) to further induce inflammatory cytokine output. Dashed lines represent pathways where there are still major gaps in understanding the transduction mechanisms, and solid lines depict more well-described pathways. Linker of nucleoskeleton and cytoskeleton (LINC) complex modulation of immune activation has been shown in adaptive cells only, but we hypothesize it also plays a role in innate immune cell regulation. ECM, extracellular matrix; LPS, lipopolysaccharide; TNF, tumour necrosis factor.
Paper: Tuning immunity through tissue mechanotransduction. Huixun Du, et al. Nat Rev Immunol. 2023;23(3):174-188. PMC9379893, F3
Pathway figure: Integration of mechanotransduction pathways and innate immune cell activation
